Reaction: fragments of semenogelin-1 (MNXM17886) = semenogelin-1 (MNXM21714)
Not balanced or not checked.
Compounds:
- fragments of semenogelin-1 (MNXM17886; metacycM:fragments-of-semenogelin-1)
- semenogelin-1 (MNXM21714; metacycM:semenogelin-1)

The same reaction in each source database:
- ModelSEED: semenogelin-1 = fragments-of-semenogelin-1

Names: alpha-seminoprotein; 3.4.21.77-RXN.c; P-30 antigen; antigen (human clone HPSA-1 prostate-specific protein moiety reduced); antigen PSA (human clone 5P1 protein moiety reduced); antigen PSA (human prostate-specific); gamma-SM; gamma-seminoglycoprotein (human protein moiety reduced); human glandular kallikrein; prostate-specific antigen; semenogelase; seminin
EC numbers: 3.4.21.77 (semenogelase)
Source identifiers: ModelSEED rxn18108
MetaNetX MNXR174456
